MNXR110717: (1S)-hydroxy-(2S)-glutathionyl-1,2-dihydronaphthalene glutathione-lyase (epoxide-forming)

Reaction: (1S)-Hydroxy-(2S)-glutathionyl-1,2-dihydronaphthalene = H(+) + (1S,2R)-naphthalene 1,2-oxide + glutathione
Mass and charge balanced.
Compounds:
- (1S)-Hydroxy-(2S)-glutathionyl-1,2-dihydronaphthalene (MNXM1103739; chebi:34000), C20H25N3O7S, charge 0, SMILES N[C@@H](CCC(=O)N[C@@H](CS[C@H]1C=CC2=CC=CC=C2[C@@H]1O)C(=O)NCC(=O)O)C(=O)O
- H(+) (MNXM1; mnx:PROTON), H, charge 1, SMILES [H+]
- (1S,2R)-naphthalene 1,2-oxide (MNXM2885; chebi:34001), C10H8O, charge 0, SMILES C1=CC=C2C(=C1)C=C[C@H]1O[C@@H]21
- glutathione (MNXM490899; chebi:57925), C10H16N3O6S, charge -1, SMILES [NH3+][C@@H](CCC(=O)N[C@@H](CS)C(=O)NCC(=O)[O-])C(=O)[O-]
EC numbers: 2.5.1.18 (glutathione transferase)

The same reaction in each source database:
- KEGG R07004 ((1S)-hydroxy-(2S)-glutathionyl-1,2-dihydronaphthalene glutathione-lyase (epoxide-forming)): (1S,2R)-Naphthalene 1,2-oxide + Glutathione <=> (1S)-Hydroxy-(2S)-glutathionyl-1,2-dihydronaphthalene
- ModelSEED rxn04811 ((1S)-hydroxy-(2S)-glutathionyl-1,2-dihydronaphthalene glutathione-lyase (epoxide-forming); R07004): GSH + (1S,2R)-Naphthalene epoxide = (1S)-Hydroxy-(2S)-glutathionyl-1,2-dihydronaphthalene
- VMH HMR_7013: Reduced glutathione + (1S,2R)-Naphthalene 1,2-Oxide => h + (1S)-Hydroxy-(2S)-glutathionyl-1,2-dihydronaphthalene
